A KEGG ortholog group

Reactions catalysed
  (S)-Malate <=> Fumarate + H2O (R01082)

Pathways
  Citrate cycle (TCA cycle) (map00020)
  Pyruvate metabolism (map00620)
  Carbon fixation pathways in prokaryotes (map00720)
  Metabolic pathways (map01100)
  Biosynthesis of secondary metabolites (map01110)
  Microbial metabolism in diverse environments (map01120)

Functional classification
  Enzymes > 4. Lyases > 4.2  Carbon-oxygen lyases > 4.2.1  Hydro-lyases > 4.2.1.2  fumarate hydratase

This ortholog is fumarate hydratase E.
KEGG ortholog K01774
Symbol: fumE
EC: 4.2.1.2

Genes in model organisms
  Escherichia coli K-12 MG1655: fumE

Cross-references
  GO: 0004333

References
  Sevin DC et al. Nontargeted in vitro metabolomics for high-throughput identification of novel enzymes in Escherichia coli. Nat Methods 14:187-194 (2017) doi:10.1038/nmeth.4103
